Glycerophospholipid metabolism in Rickettsia bellii (strain RML369-C)

Class: Membrane lipid metabolism

Member: Glycerol-3-phosphate dehydrogenase [NAD(P)+], gene gpsA (RBE_1225), UniProt Q1RH58, EC 1.1.1.94
  dihydroxyacetone phosphate + NADH + H(+) => sn-glycerol 3-phosphate + NAD(+) [RHEA:11092]
  dihydroxyacetone phosphate + NADPH + H(+) => sn-glycerol 3-phosphate + NADP(+) [RHEA:11096]
  Location: Cytoplasm
  Function: Catalyzes the reduction of the glycolytic intermediate dihydroxyacetone phosphate (DHAP) to sn-glycerol 3-phosphate (G3P), the key precursor for phospholipid synthesis.
  Evidence for the pathway: by sequence model
